LGR5 (leucine rich repeat containing G protein-coupled receptor 5)
Homo sapiens, PhosphoSitePlus regulatory sites

Protein type: GPCR, family 1; Membrane protein, integral; Membrane protein, multi-pass; Receptor, GPCR
UniProt: O75473

Modified sites with a known effect (2):
- S861 phosphorylation: SDDVEKQsCDSTQAL | function: receptor internalization, induced | note: constitutive internalization. Sites S844, S848, S851 and S854 may secondarily contribute to LGR5 internalization. | PMID 23439653
- S864 phosphorylation: VEKQSCDsTQALVTF | function: receptor internalization, induced | note: constitutive internalization. Sites S844, S848, S851 and S854 may secondarily contribute to LGR5 internalization. | PMID 23439653
